Organism: Shewanella woodyi (strain ATCC 51908 / MS32)

Sub-pathway: L-glutamate and succinate from L-arginine
Step 2 of 5: N-succinylarginine dihydrolase, gene astB (Swoo_1802), UniProt B1KNK9, EC 3.5.3.23
  N(2)-succinyl-L-arginine + 2 H2O + 2 H(+) = N(2)-succinyl-L-ornithine + 2 NH4(+) + CO2 [RHEA:19533]
  Evidence for the pathway: by sequence model
Step 4 of 5: N-succinylglutamate 5-semialdehyde dehydrogenase, gene astD (Swoo_0657), UniProt B1KDF2, EC 1.2.1.71
  N-succinyl-L-glutamate 5-semialdehyde + NAD(+) + H2O = N-succinyl-L-glutamate + NADH + 2 H(+) [RHEA:10812]
  Function: Catalyzes the NAD-dependent reduction of succinylglutamate semialdehyde into succinylglutamate.
  Evidence for the pathway: by sequence model
Step 5 of 5: Succinylglutamate desuccinylase, gene astE (Swoo_2277), UniProt B1KEI0, EC 3.5.1.96
  N-succinyl-L-glutamate + H2O = L-glutamate + succinate [RHEA:15169]
  Cofactors: Zn(2+)
  Function: Transforms N(2)-succinylglutamate into succinate and glutamate.
  Evidence for the pathway: by sequence model

Pathway: L-arginine degradation via AST pathway (amino-acid degradation) in Shewanella woodyi (strain ATCC 51908 / MS32).
